A drug

[Properties]
Formula: C22H27FN4O2
Exact mass: 398.2118
Mol weight: 398.47

[Efficacy]
Antineoplastic, Angiogenesis inhibitor, Receptor tyrosine kinase inhibitor

[Targets]
CSF1R (FMS, CD115)
FLT3 (CD135)
PDGFR
RET
VEGFR1 (FLT1)
VEGFR2 (KDR)
VEGFR3 (FLT4)
KIT (CD117)

[Pathways of the targets]
MAPK signaling pathway (hsa04010)
Ras signaling pathway (hsa04014)
PI3K-Akt signaling pathway (hsa04151)
VEGF signaling pathway (hsa04370)
Pathways in cancer (hsa05200)

[Metabolism]
Enzyme: CYP3A4

[Class]
Antineoplastic
DG01918  Tyrosine kinase inhibitor
DG01917  Receptor tyrosine kinase inhibitor
Metabolizing enzyme substrate
DG01633  CYP3A/CYP3A4 substrate
DG02913  CYP3A4 substrate

This drug is Sunitinib (INN).
KEGG drug D08552

[Classification]
Anatomical Therapeutic Chemical (ATC) classification > L ANTINEOPLASTIC AND IMMUNOMODULATING AGENTS > L01 ANTINEOPLASTIC AGENTS > L01E PROTEIN KINASE INHIBITORS > L01EX Other protein kinase inhibitors > L01EX01 Sunitinib
Drug groups > Antineoplastic > DG01918  Tyrosine kinase inhibitor > DG01917  Receptor tyrosine kinase inhibitor > DG00712  Sunitinib
Drug groups > Metabolizing enzyme substrate > DG01633  CYP3A/CYP3A4 substrate > DG02913  CYP3A4 substrate > DG00712  Sunitinib
Target-based classification of drugs > Protein kinases > Receptor tyrosine kinases (RTK) > PDGFR family > PDGFR
Target-based classification of drugs > Protein kinases > Receptor tyrosine kinases (RTK) > PDGFR family > KIT (CD117)
Target-based classification of drugs > Protein kinases > Receptor tyrosine kinases (RTK) > PDGFR family > FLT3 (CD135)
Target-based classification of drugs > Protein kinases > Receptor tyrosine kinases (RTK) > VEGFR family > VEGFR1 (FLT1)
Target-based classification of drugs > Protein kinases > Receptor tyrosine kinases (RTK) > VEGFR family > VEGFR2 (KDR)
Target-based classification of drugs > Protein kinases > Receptor tyrosine kinases (RTK) > VEGFR family > VEGFR3 (FLT4)
Target-based classification of drugs > Protein kinases > Receptor tyrosine kinases (RTK) > RET family > RET
Target-based classification of drugs > Signaling molecules and receptors > Cytokine receptors > CSF and other factor receptors > CSF1R (FMS, CD115)
Drug metabolizing enzymes and transporters [br08309.html] > Drug metabolizing enzymes

[Comment]
ATC code: L01EX01
Chemical structure group: DG00712
Product (DG00712): D06402<JP/US>

[Cross-references]
CAS: 557795-19-4
PubChem: 96025237
PDB-CCD: B49[PDBj]
LigandBox: D08552
NIKKAJI: J1.942.549E
